SNARE complex (Stx4, Vamp7, Snap23, Syt7)
Rattus norvegicus, CORUM

SNARE (N-ethylmaleimide-sensitive factor attachment protein receptor) complexes are responsible for membrane fusion in the secretory pathway.

Functions: vesicle fusion; synaptic vesicle transport; synaptic vesicle exocytosis
Purification: coimmunoprecipitation;  far western blotting
Reference: PMID 14993220

Subunits (4):
- Snap23 (synaptosome associated protein 23): Synaptosomal-associated protein 23 
- Stx4 (syntaxin 4): Syntaxin-4
- Syt7 (synaptotagmin 7): Synaptotagmin-7 
- Vamp7 (vesicle-associated membrane protein 7): Vesicle-associated membrane protein 7
